MNXR164681: reaction in the MetaNetX namespace

Reaction: 2 a reduced ferredoxin [iron-sulfur] cluster (MNXM169) + 2 H(+) (MNXM1) + O2 (MNXM735438) + Rif5 intermediate 2 (MNXM819257) = 2 an oxidized ferredoxin [iron-sulfur] cluster (MNXM178) + Rif5 intermediate 3 (MNXM819258) + H2O (WATER)
Mass and charge balanced.
Compounds:
- a reduced ferredoxin [iron-sulfur] cluster (MNXM169; metacycM:Reduced-ferredoxins), Fe2S2*8, charge 1, SMILES [*][*][Fe+2]1([*][*])[S-2][Fe+3]([*][*])([*][*])[S-2]1
- H(+) (MNXM1; mnx:PROTON), H, charge 1, SMILES [H+]
- O2 (MNXM735438; chebi:15379), O2, charge 0, SMILES O=O
- Rif5 intermediate 2 (MNXM819257; metacycM:CPD-21868), C35H45NO13, charge 0, SMILES CC1=C(O)C2=C3C(=O)C=C(NC(=O)/C(C)=C\C=C\[C@H](C)[C@H](O)[C@@H](C)[C@@H](O)[C@@H](C)[C@H](O)[C@H](C)[C@@H](O)[C@@H](CO)C(O)O[C@@]4(C)OC1=C3C4=O)C2=O
- an oxidized ferredoxin [iron-sulfur] cluster (MNXM178; metacycM:Oxidized-ferredoxins), Fe2S2*8, charge 2, SMILES [*][*][Fe+3]1([*][*])[S-2][Fe+3]([*][*])([*][*])[S-2]1
- Rif5 intermediate 3 (MNXM819258; metacycM:CPD-21869), C35H45NO14, charge 0, SMILES CC1=C(O)C2=C3C(=O)C=C(NC(=O)/C(C)=C\C=C\[C@H](C)[C@H](O)[C@@H](C)[C@@H](O)[C@@H](C)[C@H](O)[C@H](C)[C@@H](O)C(C(O)O)C(O)O[C@@]4(C)OC1=C3C4=O)C2=O
- H2O (WATER; mnx:WATER), H2O, charge 0, SMILES [H]O[H]

The same reaction in each source database:
- MetaCyc RXN-20250: Rif5 intermediate 2 + dioxygen + 2 a reduced ferredoxin [iron-sulfur] cluster + 2 H+ => Rif5 intermediate 3 + H2O + 2 an oxidized ferredoxin [iron-sulfur] cluster
